L-glutamate:histamine ligase
KEGG reaction R07643

[Equation]
ATP + L-Glutamate + Histamine <=> Products of ATP breakdown + N(alpha)-gamma-L-Glutamylhistamine

[Compounds]
  ATP (C00002, C10H16N5O13P3)
  L-Glutamate (C00025, C5H9NO4)
  Histamine (C00388, C5H9N3)
  N(alpha)-gamma-L-Glutamylhistamine (C04138, C10H16N4O3)
  Products of ATP breakdown (C07305)

[Substrate-product pairs]
  L-Glutamate / N(alpha)-gamma-L-Glutamylhistamine (RC00090)
  Histamine / N(alpha)-gamma-L-Glutamylhistamine (RC00096)

[Enzymes]
  gamma-glutamylhistamine synthase (EC 6.3.2.18)
